Possible Homo sapiens genes, matched automatically to the figure's text: WNT1, MAPK14, MAPK9, WNT10B, WNT8B, KIF3A, WNT4, MAPK1, MAPK3, WNT2, WNT6, WNT7A, WNT7B, WNT8A, WNT2B, MAPK10, WNT11, DHH, WNT5B, MAPK11, WNT16, WNT9B, MAPK8, WNT3, WNT5A, BBS2, SHH, IHH, MAPK13, WNT3A, WNT10A, PCSK1, WNT9A, NEK9, PKD2, MAPK12

Caption: Localization of ciliary proteins related to polycystic kidney. Many proteins localized to renal cilia are associated with PKD. Disruptions of these proteins induce cystic kidneys through various signaling pathway.
Paper: Mouse models of polycystic kidney disease induced by defects of ciliary proteins. Je Yeong Ko, et al. BMB Rep. 2013 Feb;46(2):73-79. PMC4133850, Fig. 1
Pathway figure: Localization of ciliary proteins related to polycystic kidney
